Regulator: NEDD4
Type: protein
Organism: Homo sapiens
Identifier: P46934
Protein name: E3 ubiquitin-protein ligase NEDD4

Targets:
NEDD4 up-regulates the activity of AP1G2 by monoubiquitination. PMID 18772139
NEDD4 up-regulates the quantity of DCUN1D1 by monoubiquitination at Lys171, Lys 143, Lys149. PMID 21813641
NEDD4 up-regulates the activity of N4BP1 by monoubiquitination. PMID 17114934
NEDD4 up-regulates the activity of AP1G2 by polyubiquitination. PMID 18772139
NEDD4 destabilizes GUCD1 by polyubiquitination. PMID 24743017
NEDD4 destabilizes KIF26B by polyubiquitination; target modified by phosphorylation:Thr1855. PMID 22768111
NEDD4 destabilizes LYN by polyubiquitination. PMID 10683340
NEDD4 destabilizes PSMD4 by polyubiquitination. PMID 19240029
NEDD4 destabilizes SAG by polyubiquitination. PMID 25216516
NEDD4 destabilizes SPRY2 by polyubiquitination. PMID 19864419
NEDD4 destabilizes SYK by polyubiquitination. PMID 11046148
NEDD4 up-regulates the activity of APOBEC3G by ubiquitination. PMID 15581898
NEDD4 stabilizes BECN1 by ubiquitination. PMID 29251248
NEDD4 up-regulates the activity of IRS2 by ubiquitination. PMID 25879670
NEDD4 up-regulates the activity of LAPTM5 by ubiquitination. PMID 17116753
NEDD4 stabilizes MDM2 by ubiquitination. PMID 25088038
NEDD4 up-regulates the activity of PPARG by ubiquitination. PMID 27917940
NEDD4 down-regulates the quantity of GRIA1 by ubiquitination. PMID 21148011
NEDD4 down-regulates the activity of GRIN2D by ubiquitination. PMID 23639431
NEDD4 destabilizes KCNH2 by ubiquitination. PMID 26363003
NEDD4 destabilizes KIF26B by ubiquitination. PMID 22768111
NEDD4 destabilizes NANOS2 by ubiquitination. PMID 28585553
NEDD4 down-regulates the quantity of RAPGEF2 by ubiquitination. PMID 24340059
NEDD4 down-regulates the quantity of SAG by ubiquitination. PMID 25216516
NEDD4 destabilizes SNCA by ubiquitination. PMID 21953697
NEDD4 destabilizes SQSTM1 by ubiquitination. PMID 28085563
NEDD4 destabilizes TUSC2 by ubiquitination at Lys71. PMID 35167936